OptFlux repository model iCM925: Glutathione metabolism
Organism: an organism that the file does not name
4 reactions and 5 genes.

1. AMACAPT
   15dap + ametam -> 5mta + aminopropylcdvn + h  (cytoplasm)
   Genes: Cbei_4410

2. Alanyl aminopeptidase (cys-gly), EC 3.4.11.1, 3.4.11.2, 3.4.11.23
   cgly + h2o -> cys-L + gly  (cytoplasm)
   Genes: Cbei_2737

3. Gamma-glutamylcysteine synthetase, EC 6.3.2.2
   atp + cys-L + glu-L -> adp + glucys + h + pi  (cytoplasm)
   Genes: Cbei_1862

4. GTHP
   2 gthrd + h2o2 <-> gthox + 2 h2o  (cytoplasm)
   Genes: Cbei_0389 or Cbei_0777

Genes: Cbei_4410, Cbei_2737, Cbei_1862, Cbei_0389, Cbei_0777